Pathway: spermidine biosynthesis
Organism: Escherichia coli O7:K1 (strain IAI39 / ExPEC)

Class: Amine and polyamine biosynthesis

Sub-pathway: spermidine from putrescine
Step 1 of 1: Polyamine aminopropyltransferase, gene speE (ECIAI39_0121), UniProt B7NI81, EC 2.5.1.16
  S-adenosyl 3-(methylsulfanyl)propylamine + putrescine = S-methyl-5'-thioadenosine + spermidine + H(+) [RHEA:12721]
  Location: Cytoplasm
  Evidence for the pathway: by sequence model
